Ethinyl Estradiol
Macaca fascicularis, Comparative Toxicogenomics Database, MeSH D004997

Ethinyl Estradiol results in decreased expression of protein:
- ALPL, BGLAP (PMID 17240242)
